(GlcN)1 (Ino(acyl)-P)1 (Man)2
KEGG glycan G13128

Properties
Mass: 485.4 (Ino(acyl)-P)
Composition: (GlcN)1 (Ino(acyl)-P)1 (Man)2

Pathways
Glycosylphosphatidylinositol (GPI)-anchor biosynthesis (map00563)
Metabolic pathways (map01100)

Modules
GPI-anchor biosynthesis, core oligosaccharide (M00065)
